3 reactions in ModelSEED biochemistry, ordered through shared intermediates.

1. L-Histidine <=> D-Histidine
  unnamed reaction, rxn44730; EC 5.1.1.f
2. S-Adenosyl-L-methionine + D-Histidine <=> H+ + 5-Methylthioadenosine + (2S)-2-amino-4-{[(1R)-1-carboxy-2-(1H-imidazol-4-yl)ethyl]amino}butanoate
  unnamed reaction, rxn44821; EC 2.5.1.cg
3. H2O + NADP + (2S)-4-{[(1R)-1-carboxy-2-(1H-imidazol-4-yl)ethyl]amino}-2-[(1-carboxyethyl)amino]butanoate <=> NADPH + Pyruvate + 2 H+ + (2S)-2-amino-4-{[(1R)-1-carboxy-2-(1H-imidazol-4-yl)ethyl]amino}butanoate
  unnamed reaction, rxn47058; EC 1.5.1.q

These steps belong to the MetaCyc pathway staphylopine biosynthesis.
Classes: Secondary Metabolite Biosynthesis